Relations of Homo sapiens ZNF875 in Comparative Toxicogenomics Database, through Pathway Commons
Pathway Commons computed the links between genes from records about chemicals. Many just mean that two genes share a chemical or a treatment in the cited papers.

ZNF875 has its expression controlled by INS [PMID 28628672]; PIK3CA [PMID 20453058].
ZNF875 is affected by 3-isobutyl-1-methyl-7H-xanthine [PMID 28628672]; Arsenic [PMID 21291286]; CGP 52608 [PMID 28238834]; FR900359 [PMID 37730182]; aflatoxin B1 [PMID 27153756]; aristolochic acid A [PMID 33212167]; benzo[a]pyrene [PMID 27901495]; benzo[e]pyrene [PMID 30157460]; bisphenol A [PMID 28628672, 32763279, 36232920]; bisphenol F [PMID 28628672]; bortezomib [PMID 20977926]; clothianidin [PMID 31626844]; dexamethasone [PMID 28628672]; indometacin [PMID 28628672]; methapyrilene [PMID 30157460]; quercetin [PMID 21632981]; temozolomide [PMID 31758290]; urethane [PMID 28818685]; valproic acid [PMID 23179753, 25979313, 29154799].
ZNF875 is in a complex with RORA.